# Monteplase (INN)
KEGG drug D05412
Also called: Monteplase (genetical recombination) (JAN); Cleactor (TN)

Properties:
- Formula: C2569H3896N746O783S39
- Exact mass: 58971.7085
- Mol weight: 59009.58

Efficacy:
- Thrombolytic, Tissue plasminogen activator (t-PA)

Class:
- Blood modifier agent
- DG01950  Antithrombotic agent
- DG01707  Fibrinolytic
- DG01664  Tissue plasminogen activator (t-PA)

Classification:
- Therapeutic category of drugs in Japan > 3  Agents affecting metabolism > 39  Other agents affecting metabolism > 395  Enzyme preparations > 3959  Others
- Drug groups > Blood modifier agent > DG01950  Antithrombotic agent > DG01707  Fibrinolytic > DG01664  Tissue plasminogen activator (t-PA)

Comment:
- Tissue plasminogen activator (t-PA) [EC:3.4.21.68]
- Therapeutic category: 3959
- Product: D05412<JP>

Cross-references:
- CAS: 156616-23-8
- PubChem: 17398298
